JDP2: innate immunity interactions
Curated in InnateDB. Organism: Homo sapiens.

Complex of 10 interactors (physical association). anti tag coimmunoprecipitation, epithelial cell, cervical cancer cell line, PMID 18671972
Complex of 3 interactors (physical association). anti tag coimmunoprecipitation, epithelial cell, cervical cancer cell line, PMID 18671972
Complex of 5 interactors (physical association). anti tag coimmunoprecipitation, epithelial cell, cervical cancer cell line, PMID 18671972
JDP2 interacts with IRF2BP1 (physical association). anti bait coimmunoprecipitation, epithelial cell, cervical cancer cell line, PMID 18671972; pull down, PMID 18671972; affinity chromatography technology, PMID 18671972